D-apiose degradation I (MetaCyc pathway; reactions matched in BKMS-react)

- apulose-4-phosphate transketolase (EC 2.2.1.13): apulose 4-phosphate + D-glyceraldehyde 3-phosphate = D-xylulose 5-phosphate + glycerone phosphate
   note: natural substrates
   ids: MetaCyc RXN-20930; BRENDA BR53189
- D-apiose isomerase (EC 5.3.1.36): aldehydo-D-apiose = apulose
   note: natural substrates
   ids: MetaCyc RXN-20929
- apulose kinase (EC 2.7.1.233): ATP + apulose = ADP + apulose 4-phosphate
   note: natural substrates
   ids: MetaCyc RXN-20928; BRENDA BR53288
Gene names in square brackets are Swiss-Prot proteins with that EC number.